cyanuric acid amidohydrolase
EC 3.5.2.15
Class: Hydrolases > Acting on carbon-nitrogen bonds, other than peptide bonds > In cyclic amides
Systematic name: cyanuric acid amidohydrolase
Also called: atzD (gene name); trzD (gene name)

Reaction
* cyanuric acid + H2O = 1-carboxybiuret

Reactions in KEGG
* Cyanuric acid + H2O <=> 1-Carboxybiuret (R12332)

Substrates
* cyanuric acid; H2O

Products
* 1-carboxybiuret

Pathways
* Atrazine degradation (map00791)
* Metabolic pathways (map01100)
* Microbial metabolism in diverse environments (map01120)

Comment
* The enzyme catalyses the ring cleavage of cyanuric acid, an intermediate in the degradation of s-triazide herbicides such as atrazine [2-chloro-4-(ethylamino)-6-(isopropylamino)-1,3,5-triazine]. The enzyme is highly specific for cyanuric acid. The product was initially thought to be biuret, but was later shown to be 1-carboxybiuret.

Orthologs
* cyanuric acid amidohydrolase (atzD, K03383)

History
* EC 3.5.2.15 created 2000, modified 2008, modified 2019

References
* Eaton RW and Karns JS. Cloning and comparison of the DNA encoding ammelide aminohydrolase and cyanuric acid amidohydrolase from three s-triazine-degrading bacterial strains. J Bacteriol 173:1363-6 (1991) PMID:1991731
* Eaton RW and Karns JS. Cloning and analysis of s-triazine catabolic genes from Pseudomonas sp. strain NRRLB-12227. J Bacteriol 173:1215-22 (1991) PMID:1846859
* Karns JS. Gene sequence and properties of an s-triazine ring-cleavage enzyme from Pseudomonas sp. strain NRRLB-12227. Appl Environ Microbiol 65:3512-7 (1999) PMID:10427042
* Fruchey I et al. On the origins of cyanuric acid hydrolase: purification, substrates, and prevalence of AtzD from Pseudomonas sp. strain ADP. Appl Environ Microbiol 69:3653-7 (2003) PMID:12788776
* Esquirol L et al. An unexpected vestigial protein complex reveals the evolutionary origins of an s-triazine catabolic enzyme. J Biol Chem 293:7880-7891 (2018) PMID:29523689
